tetrabromobisphenol A
Eisenia fetida, Comparative Toxicogenomics Database, MeSH C020806

Tetrabromobisphenol A results in increased expression of mRNA:
- HSP70 (PMID 26117064)

Effects on cell and tissue processes:
- tetrabromobisphenol A results in decreased growth (PMID 26117064)
